tRNA-with-7-aminomethyl-7-deazaguanine (cpd28593) in ModelSEED biochemistry

formula C12H16N5O11P2R2, charge -1; SMILES *OP(=O)([O-])OC[C@H]1O[C@@H](n2cc(C[NH3+])c3c(=O)[nH]c(N)nc32)[C@H](O)[C@@H]1OP(=O)([O-])O*

Synonyms: a 7-aminomethyl-7-deazaguanine at position 34 of a tRNA containing GUN anticodon; a 7-aminomethyl-7-deazaguanosine34 in tRNA

MetaCyc tRNA-with-7-aminomethyl-7-deazaguanine

Formed in:
- 7-Aminomethyl-7-carbaguanine + Guanine34-in-tRNA-with-GUN-anticodon <=> Guanine + tRNA-with-7-aminomethyl-7-deazaguanine (rxn25987, EC 2.4.2.29)
- 7-Aminomethyl-7-carbaguanine + 16S-rRNA-guanine-1207 <=> Guanine + tRNA-with-7-aminomethyl-7-deazaguanine (rxn47896)
Consumed in:
- S-Adenosyl-L-methionine + tRNA-with-7-aminomethyl-7-deazaguanine <=> L-Methionine + H+ + Adenine + tRNAs-containing-epoxy-quenosine (rxn25988, EC 2.4.99.-, 2.4.99.17)